a globoside NORint (d18:1(4E)) + UDP-alpha-D-galactose = a globoside NOR2 (d18:1(4E)) + UDP + H(+)
Rhea reaction RHEA:44836

Left side:
- a globoside NORint (d18:1(4E)) [N-acetyl-β-D-galactosaminyl-(1→3)-α-D-galactosyl-(1→4)-N-acetyl-β-D-galactosaminyl-(1→3)-α-D-galactosyl-(1→4)-β-D-galactosyl-(1→4)-β-D-glucosyl-(1↔1')-N-acylsphingosine]: CHEBI:140617; formula C59H102N3O33R, charge 0; SMILES *C(=O)N[C@@H](CO[C@@H]1O[C@H](CO)[C@@H](O[C@@H]2O[C@H](CO)[C@H](O[C@H]3O[C@H](CO)[C@H](O)[C@H](O[C@@H]4O[C@H](CO)[C@H](O[C@H]5O[C@H](CO)[C@H](O)[C@H](O[C@@H]6O[C@H](CO)[C@H](O)[C@H](O)[C@H]6NC(C)=O)[C@H]5O)[C@H](O)[C@H]4NC(C)=O)[C@H]3O)[C@H](O)[C@H]2O)[C@H](O)[C@H]1O)[C@H](O)/C=C/CCCCCCCCCCCCC
- UDP-alpha-D-galactose [UDP-α-D-galactose(2−)]: CHEBI:66914; formula C15H22N2O17P2, charge -2; SMILES O=c1ccn([C@@H]2O[C@H](COP(=O)([O-])OP(=O)([O-])O[C@H]3O[C@H](CO)[C@H](O)[C@H](O)[C@H]3O)[C@@H](O)[C@H]2O)c(=O)[nH]1
Right side:
- a globoside NOR2 (d18:1(4E)) [α-D-galactosyl-(1→4)-N-acetyl-β-D-galactosaminyl-(1→3)-α-D-galactosyl-(1→4)-N-acetyl-β-D-galactosaminyl-(1→3)-α-D-galactosyl-(1→4)-β-D-galactosyl-(1→4)-β-D-glucosyl-(1↔1')-N-acylsphingosine]: CHEBI:140620; formula C65H112N3O38R, charge 0; SMILES *C(=O)N[C@@H](CO[C@@H]1O[C@H](CO)[C@@H](O[C@@H]2O[C@H](CO)[C@H](O[C@H]3O[C@H](CO)[C@H](O)[C@H](O[C@@H]4O[C@H](CO)[C@H](O[C@H]5O[C@H](CO)[C@H](O)[C@H](O[C@@H]6O[C@H](CO)[C@H](O)[C@H](O[C@H]7O[C@H](CO)[C@H](O)[C@H](O)[C@H]7O)[C@H]6NC(C)=O)[C@H]5O)[C@H](O)[C@H]4NC(C)=O)[C@H]3O)[C@H](O)[C@H]2O)[C@H](O)[C@H]1O)[C@H](O)/C=C/CCCCCCCCCCCCC
- UDP [UDP(3−)]: CHEBI:58223; formula C9H11N2O12P2, charge -3; SMILES O=c1ccn([C@@H]2O[C@H](COP(=O)([O-])OP(=O)([O-])[O-])[C@@H](O)[C@H]2O)c(=O)[nH]1
- H(+) [hydron]: CHEBI:15378; formula H, charge 1; SMILES [H+]
Reaction SMILES (left to right): *C(=O)N[C@@H](CO[C@@H]1O[C@H](CO)[C@@H](O[C@@H]2O[C@H](CO)[C@H](O[C@H]3O[C@H](CO)[C@H](O)[C@H](O[C@@H]4O[C@H](CO)[C@H](O[C@H]5O[C@H](CO)[C@H](O)[C@H](O[C@@H]6O[C@H](CO)[C@H](O)[C@H](O)[C@H]6NC(C)=O)[C@H]5O)[C@H](O)[C@H]4NC(C)=O)[C@H]3O)[C@H](O)[C@H]2O)[C@H](O)[C@H]1O)[C@H](O)/C=C/CCCCCCCCCCCCC.O=C1C=CN([C@@H]2O[C@H](COP(=O)([O-])OP(=O)([O-])O[C@H]3O[C@H](CO)[C@H](O)[C@H](O)[C@H]3O)[C@@H](O)[C@H]2O)C(=O)N1>>*C(=O)N[C@@H](CO[C@@H]1O[C@H](CO)[C@@H](O[C@@H]2O[C@H](CO)[C@H](O[C@H]3O[C@H](CO)[C@H](O)[C@H](O[C@@H]4O[C@H](CO)[C@H](O[C@H]5O[C@H](CO)[C@H](O)[C@H](O[C@@H]6O[C@H](CO)[C@H](O)[C@H](O[C@H]7O[C@H](CO)[C@H](O)[C@H](O)[C@H]7O)[C@H]6NC(C)=O)[C@H]5O)[C@H](O)[C@H]4NC(C)=O)[C@H]3O)[C@H](O)[C@H]2O)[C@H](O)[C@H]1O)[C@H](O)/C=C/CCCCCCCCCCCCC.O=C1C=CN([C@@H]2O[C@H](COP(=O)([O-])OP(=O)([O-])[O-])[C@@H](O)[C@H]2O)C(=O)N1.[H+]
Status: approved, chemically balanced.
Specific form of: a globoside NORint + UDP-alpha-D-galactose = a globoside NOR2 + UDP + H(+) (RHEA:43588)

Literature: PMID:22965229
